Reaction: nitrite (MNXM107) + 3 NAD(P)H (MNXM162231) = 3 NAD(P) (MNXM137) + NH4(+) (MNXM729302) + 2 H2O (WATER)
Not balanced or not checked.

The same reaction in each source database:
- MetaCyc: ammonium + 3 NAD(P)+ + 2 H2O <= nitrite + 3 NAD(P)H + 5 H+
- ModelSEED: 4 H+ + Nitrite + 3 NADH-P-OR-NOP = 2 H2O + NH3 + 3 NAD-P-OR-NOP

Names: Nitrite reductase (NAD(P)H); RXN0-6377.c; nitrite reductase [NAD(P)H]
EC numbers: 1.7.1.4 (nitrite reductase [NAD(P)H])
Source identifiers: MetaCyc RXN0-6377, ModelSEED rxn26394
MetaNetX MNXR123289
